Caption: The extracellular adenosine signaling pathway. Signaling via adenosine receptors plays a time-dependent role in immune activation and host defense. The gray arrows indicate changes with aging. Human T cells display ↑ A2A mRNA, ↓ CD73, ↑ CD39, and ↓ responsiveness to ADE. Human peripheral blood lymphocytes display ↑ CD73 mRNA, ↑ CD39, and ↓ ADA. Human T cells in COVID-19 display ↑ CD39 on human regulatory T cells (Tregs), ↑ CD39+ CD4 T cells, and ↓ % CD73+ CD8 T cells. Murine polymorphonuclear cells (PMNs) display ↓ CD73 and ↓ ADE production. Murine cells/tissues in infection display ↓ A1 receptor (A1R), A2A receptor (A2AR), A2BR, and A3R on circulating and pulmonary PMNs, and ↓ CD73 on lung tissues during Streptococcus pneumoniae infections; ↑ CD73 on Tregs during Listeria monocytogenes infections; failure to upregulate A2AR on intestinal tissues during Candida infections. ADE: adenosine; eADA: extracellular ADA; AK: adenosine kinase; ADERs: adenosine receptors; ENT: equilibrative nucleoside transporter; CNT: concentrative nucleoside transporter; Gi/q/o/s: G protein types coupled to the receptors. Graphics made in BioRender
Paper: Damage response signaling by the extracellular adenosine pathway:
control of infection outcome during host aging. Manmeet Bhalla, et al. mSphere. 2025 Sep;10(9). PMC12487761, F1
Pathway figure: Extracellular adenosine signaling pathway
